# yoaE to yoaF operon

Organism: Bacillus subtilis 168
Source: SubtiWiki

Genes in order:
1. yoaE (BSU_18570): formate dehydrogenase
2. yoaF (BSU_18580): unknown
